Organism: Halalkalibacterium halodurans (strain ATCC BAA-125 / DSM 18197 / FERM 7344 / JCM 9153 / C-125) (Bacillus halodurans)

Sub-pathway: D-fructose 6-phosphate from N-acetylneuraminate
Step 5 of 5: Glucosamine-6-phosphate deaminase, gene nagB (BH0420), UniProt Q9KFQ8, EC 3.5.99.6
  alpha-D-glucosamine 6-phosphate + H2O = beta-D-fructose 6-phosphate + NH4(+) [RHEA:12172]
  Evidence for the pathway: by sequence model

Pathway: N-acetylneuraminate degradation (amino-sugar metabolism) in Halalkalibacterium halodurans (strain ATCC BAA-125 / DSM 18197 / FERM 7344 / JCM 9153 / C-125) (Bacillus halodurans).
